One subsystem of iUMN146_1321, a genome-scale metabolic model of Escherichia coli UM146: 50 reactions and 93 genes.

reaction | equation | compartment | EC | gene rule | PMID
ATP synthase (four protons for one ATP) (periplasm) | ADP [cytosol] + 4 H+ [periplasm] + Phosphate [cytosol] <=> ATP [cytosol] + H2O [cytosol] + 3 H+ [cytosol] | several | 3.6.3.14 | ((UM146_18870 and UM146_18875 and UM146_18880) and (atpC [UM146_18845] and UM146_18850 and UM146_18855 and UM146_18860 and UM146_18865) and UM146_18885) or ((UM146_18870 and UM146_18875 and UM146_18880) and (atpC [UM146_18845] and UM146_18850 and UM146_18855 and UM146_18860 and UM146_18865)) | -
Gamma-butyrobetainyl-CoA: carnitine CoA transferase | Gamma-butyrobetainyl-CoA + L-Carnitine <=> L-Carnitinyl-CoA + Gamma-butyrobetaine | cytosol | 2.8.3.21 | UM146_22970 | -
Carnitine-CoA racemase | L-Carnitinyl-CoA <=> D-carnitinyl-CoA | cytosol | 5.1.1 | UM146_22960 | -
Crotonobetainyl-CoA: carnitine CoA transferase | L-Carnitine + Crotonobetainyl-CoA <=> L-Carnitinyl-CoA + Crotonobetaine | cytosol | 2.8.3.21 | UM146_22970 | -
Carnityl-CoA dehydratse | L-Carnitinyl-CoA <=> Crotonobetainyl-CoA + H2O | cytosol | 4.2.1.149 | UM146_22960 | -
Crotonobetaine-CoA Ligase | ATP + Coenzyme A + Crotonobetaine => ADP + Crotonobetainyl-CoA + Phosphate | cytosol | - | caiC [UM146_22965] | -
Carnitine-CoA Ligase | ATP + Coenzyme A + L-Carnitine => ADP + L-Carnitinyl-CoA + Phosphate | cytosol | - | caiC [UM146_22965] | -
D-Carnitine-CoA Ligase | ATP + Coenzyme A + D-Carnitine => ADP + D-carnitinyl-CoA + Phosphate | cytosol | - | caiC [UM146_22965] | -
Cytochrome oxidase bd (ubiquinol-8: 2 protons) (periplasm) | 2 H+ [cytosol] + 0.5 O2 [cytosol] + Ubiquinol-8 [cytosol] => H2O [cytosol] + 2 H+ [periplasm] + Ubiquinone-8 [cytosol] | several | - | UM146_12690 and UM146_12685 | -
Cytochrome oxidase bo3 (ubiquinol-8: 4 protons) (periplasm) | 4 H+ [cytosol] + 0.5 O2 [cytosol] + Ubiquinol-8 [cytosol] => H2O [cytosol] + 4 H+ [periplasm] + Ubiquinone-8 [cytosol] | several | - | UM146_15215 and UM146_15210 and UM146_15205 and UM146_15200 | -
Formate dehydrogenase (quinone-8) (periplasm) | Formate [periplasm] + 2 H+ [cytosol] + Ubiquinone-8 [cytosol] => CO2 [periplasm] + H+ [periplasm] + Ubiquinol-8 [cytosol] | several | - | (UM146_19690 and UM146_19695 and UM146_09665) or (UM146_09665 and UM146_09660 and UM146_09655) | -
Glucose dehydrogenase (ubiquinone-8 as acceptor) (periplasm) | D-Glucose [periplasm] + H2O [periplasm] + Ubiquinone-8 [cytosol] => D-Gluconate [periplasm] + H+ [periplasm] + Ubiquinol-8 [cytosol] | several | - | UM146_23425 or UM146_13465 | -
Glycerol-3-phosphate dehydrogenase (ubiquinone-8) | Glycerol 3-phosphate + Ubiquinone-8 => Dihydroxyacetone phosphate + Ubiquinol-8 | cytosol | - | (glpA [UM146_05605] and UM146_05600 and glpC [UM146_05595]) or glpD [UM146_17185] | -
Hydrogenase (ubiquinone-8: 2 protons) (periplasm) | Hydrogen [cytosol] + 2 H+ [cytosol] + Ubiquinone-8 [cytosol] => 2 H+ [periplasm] + Ubiquinol-8 [cytosol] | several | - | (UM146_12720 and UM146_12715 and UM146_12710) or (UM146_01385 and UM146_01380 and UM146_01375 and UM146_01370) or (UM146_02985 and UM146_02980 and UM146_02975 and UM146_02970 and UM146_02965 and UM146_02960) | -
L-Lactate dehydrogenase (ubiquinone) | L-Lactate + Ubiquinone-8 => Pyruvate + Ubiquinol-8 | cytosol | 1.1.2.3 | lldD [UM146_18190] or (UM146_15790 and UM146_15785 and UM146_15780) | -
Pyruvate oxidase | H2O + Pyruvate + Ubiquinone-8 => Acetate + CO2 + Ubiquinol-8 | cytosol | - | UM146_13295 | -
D-lactate dehydrogenase | D-Lactate + Ubiquinone-8 => Pyruvate + Ubiquinol-8 | cytosol | - | UM146_06120 | -
NADPH Quinone Reductase (Ubiquinone-8) | H+ + Nicotinamide adenine dinucleotide phosphate - reduced + Ubiquinone-8 => Nicotinamide adenine dinucleotide phosphate + Ubiquinol-8 | cytosol | - | UM146_01195 | -
NAD transhydrogenase | Nicotinamide adenine dinucleotide + Nicotinamide adenine dinucleotide phosphate - reduced => Nicotinamide adenine dinucleotide - reduced + Nicotinamide adenine dinucleotide phosphate | cytosol | 1.6.1.3, 1.6.1.2, 1.6.1.1 | UM146_20075 or (pntB [UM146_09155] and pntA [UM146_09150]) | -
NADH dehydrogenase (ubiquinone-8 & 3 protons) (periplasm) | 4 H+ [cytosol] + Nicotinamide adenine dinucleotide - reduced [cytosol] + Ubiquinone-8 [cytosol] => 3 H+ [periplasm] + Nicotinamide adenine dinucleotide [cytosol] + Ubiquinol-8 [cytosol] | several | 1.6.5.3 | UM146_05435 and UM146_05430 and UM146_05425 and UM146_05420 and UM146_05415 and UM146_05410 and UM146_05405 and UM146_05400 and UM146_05395 and UM146_05390 and UM146_05385 and UM146_05380 and UM146_05375 | -
NADH dehydrogenase (ubiquinone-8 ) | H+ + Nicotinamide adenine dinucleotide - reduced + Ubiquinone-8 => Nicotinamide adenine dinucleotide + Ubiquinol-8 | cytosol | - | UM146_11780 | -
Nitrate reductase (Ubiquinol-8) (periplasm) | 2 H+ [cytosol] + Nitrate [cytosol] + Ubiquinol-8 [cytosol] => H2O [cytosol] + 2 H+ [periplasm] + Nitrite [cytosol] + Ubiquinone-8 [cytosol] | several | - | (UM146_09700 and UM146_09695 and UM146_09690 and UM146_09685) or (UM146_10935 and UM146_10930 and UM146_10925 and UM146_10920) | -
Nitrite Reductase (NADH) | 5 H+ + 3 Nicotinamide adenine dinucleotide - reduced + Nitrite => 2 H2O + 3 Nicotinamide adenine dinucleotide + Ammonium | cytosol | 1.7.1.4, 1.7.1.15 | UM146_16910 and nirD [UM146_16915] | -
Polyphosphate kinase | ATP + Diphosphate <=> ADP + Inorganic triphosphate | cytosol | - | UM146_04220 | -
Polyphosphate kinase | ATP + Phosphate <=> ADP + Diphosphate | cytosol | - | UM146_04220 | -
Quinol monooxygenase (Ubiquinol-8) | 2 O2 + Ubiquinol-8 => 2 H+ + 2 Superoxide anion + Ubiquinone-8 | cytosol | - | UM146_01190 | -
Succinate dehydrogenase (irreversible) | Ubiquinone-8 + Succinate => Fumarate + Ubiquinol-8 | cytosol | - | sdhC [UM146_14015] and sdhD [UM146_14010] and sdhA [UM146_14005] and sdhB [UM146_14000] | -
NAD(P) transhydrogenase (periplasm) | 2 H+ [periplasm] + Nicotinamide adenine dinucleotide - reduced [cytosol] + Nicotinamide adenine dinucleotide phosphate [cytosol] => 2 H+ [cytosol] + Nicotinamide adenine dinucleotide [cytosol] + Nicotinamide adenine dinucleotide phosphate - reduced [cytosol] | several | 1.6.1.1 | pntB [UM146_09155] and pntA [UM146_09150] | -
Thioredoxin reductase (NADPH) | H+ + Nicotinamide adenine dinucleotide phosphate - reduced + Oxidized thioredoxin => Nicotinamide adenine dinucleotide phosphate + Reduced thioredoxin | cytosol | 1.8.1.9, 1.6.4.5 | (trxA [UM146_19040] and UM146_13095) or (UM146_13095 and UM146_03805) | -
Cytochrome oxidase bd (menaquinol-8: 2 protons) (periplasm) | 2 H+ [cytosol] + Menaquinol 8 [cytosol] + 0.5 O2 [cytosol] => H2O [cytosol] + 2 H+ [periplasm] + Menaquinone 8 [cytosol] | several | - | UM146_12690 and UM146_12685 | -
Formate Dehydrogenase (menaquinone-8) (periplasm) | Formate [periplasm] + 2 H+ [cytosol] + Menaquinone 8 [cytosol] => CO2 [periplasm] + H+ [periplasm] + Menaquinol 8 [cytosol] | several | - | (UM146_09665 and UM146_09660 and UM146_09655) or (UM146_19690 and UM146_19695 and UM146_09665) | -
Dimethyl sulfoxide reductase (Menaquinol 8) | Dimethyl sulfoxide + Menaquinol 8 => Dimethyl sulfide + H2O + Menaquinone 8 | cytosol | - | ynfE and UM146_09225 and UM146_09220 and UM146_09215 | -
Glycerol-3-phosphate dehydrogenase (menaquinone-8) | Glycerol 3-phosphate + Menaquinone 8 => Dihydroxyacetone phosphate + Menaquinol 8 | cytosol | - | glpA [UM146_05605] and UM146_05600 and glpC [UM146_05595] | -
Dimethyl sulfoxide reductase (Menaquinol 8) (periplasm) | Dimethyl sulfoxide [periplasm] + Menaquinol 8 [cytosol] => Dimethyl sulfide [periplasm] + H2O [periplasm] + Menaquinone 8 [cytosol] | several | - | UM146_07795 and UM146_07790 | -
Hydrogenase (menaquinone8: 2 protons) (periplasm) | Hydrogen [cytosol] + 2 H+ [cytosol] + Menaquinone 8 [cytosol] => 2 H+ [periplasm] + Menaquinol 8 [cytosol] | several | - | (UM146_12720 and UM146_12715 and UM146_12710) or (UM146_01385 and UM146_01380 and UM146_01375 and UM146_01370) | -
Nitrate reductase (Menaquinol-8) (periplasm) | 2 H+ [cytosol] + Menaquinol 8 [cytosol] + Nitrate [cytosol] => H2O [cytosol] + 2 H+ [periplasm] + Menaquinone 8 [cytosol] + Nitrite [cytosol] | several | - | (UM146_09700 and UM146_09695 and UM146_09690 and UM146_09685) or (UM146_10935 and UM146_10930 and UM146_10925 and UM146_10920) | -
L-Lactate dehydrogenase (menaquinone) | L-Lactate + Menaquinone 8 => Menaquinol 8 + Pyruvate | cytosol | 1.1.2.3 | lldD [UM146_18190] or (UM146_15790 and UM146_15785 and UM146_15780) | -
Quinol monooxygenase (menaquinol 8) | Menaquinol 8 + 2 O2 => 2 H+ + Menaquinone 8 + 2 Superoxide anion | cytosol | - | UM146_01190 | -
NADPH Quinone Reductase (Menaquinone-8) | H+ + Menaquinone 8 + Nicotinamide adenine dinucleotide phosphate - reduced => Menaquinol 8 + Nicotinamide adenine dinucleotide phosphate | cytosol | - | UM146_01195 | -
Trimethylamine N-oxide reductase (menaquinol 8) | H+ + Menaquinol 8 + Trimethylamine N-oxide => H2O + Menaquinone 8 + Trimethylamine | cytosol | - | ynfE and UM146_09225 and UM146_09220 and UM146_09215 | -
NADH dehydrogenase (menaquinone-8 & 0 protons) | H+ + Menaquinone 8 + Nicotinamide adenine dinucleotide - reduced => Menaquinol 8 + Nicotinamide adenine dinucleotide | cytosol | - | UM146_11780 | -
Trimethylamine N-oxide reductase (menaquinol 8) (periplasm) | H+ [periplasm] + Menaquinol 8 [cytosol] + Trimethylamine N-oxide [periplasm] => H2O [periplasm] + Menaquinone 8 [cytosol] + Trimethylamine [periplasm] | several | - | (UM146_12630 and UM146_12625) or (UM146_07795 and UM146_07790) | -
NADH dehydrogenase (menaquinone-8 & 3 protons) (periplasm) | 4 H+ [cytosol] + Menaquinone 8 [cytosol] + Nicotinamide adenine dinucleotide - reduced [cytosol] => 3 H+ [periplasm] + Menaquinol 8 [cytosol] + Nicotinamide adenine dinucleotide [cytosol] | several | 1.6.5.3 | UM146_05435 and UM146_05430 and UM146_05425 and UM146_05420 and UM146_05415 and UM146_05410 and UM146_05405 and UM146_05400 and UM146_05395 and UM146_05390 and UM146_05385 and UM146_05380 and UM146_05375 | -
Dimethyl sulfoxide reductase (Demethylmenaquinol 8) (periplasm) | 2-Demethylmenaquinol 8 [cytosol] + Dimethyl sulfoxide [periplasm] => 2-Demethylmenaquinone 8 [cytosol] + Dimethyl sulfide [periplasm] + H2O [periplasm] | several | - | UM146_07795 and UM146_07790 | -
Glycerol-3-phosphate dehydrogenase (demethylmenaquinone-8) | 2-Demethylmenaquinone 8 + Glycerol 3-phosphate => 2-Demethylmenaquinol 8 + Dihydroxyacetone phosphate | cytosol | 1.1.99.5 | glpA [UM146_05605] and UM146_05600 and glpC [UM146_05595] | -
Trimethylamine N-oxide reductase (demethylmenaquinol 8) (periplasm) | 2-Demethylmenaquinol 8 [cytosol] + H+ [periplasm] + Trimethylamine N-oxide [periplasm] => 2-Demethylmenaquinone 8 [cytosol] + H2O [periplasm] + Trimethylamine [periplasm] | several | - | (UM146_12630 and UM146_12625) or (UM146_07795 and UM146_07790) | -
Hydrogenase (Demethylmenaquinone-8: 2 protons) (periplasm) | 2-Demethylmenaquinone 8 [cytosol] + Hydrogen [cytosol] + 2 H+ [cytosol] => 2-Demethylmenaquinol 8 [cytosol] + 2 H+ [periplasm] | several | 1.18.99.1 | (UM146_12720 and UM146_12715 and UM146_12710) or (UM146_01385 and UM146_01380 and UM146_01375 and UM146_01370) | -
NADPH Quinone Reductase (2-Demethylmenaquinone-8) | 2-Demethylmenaquinone 8 + H+ + Nicotinamide adenine dinucleotide phosphate - reduced => 2-Demethylmenaquinol 8 + Nicotinamide adenine dinucleotide phosphate | cytosol | - | UM146_01195 | -
NADH dehydrogenase (demethylmenaquinone-8 & 3 protons) (periplasm) | 2-Demethylmenaquinone 8 [cytosol] + 4 H+ [cytosol] + Nicotinamide adenine dinucleotide - reduced [cytosol] => 2-Demethylmenaquinol 8 [cytosol] + 3 H+ [periplasm] + Nicotinamide adenine dinucleotide [cytosol] | several | 1.6.5.3 | UM146_05435 and UM146_05430 and UM146_05425 and UM146_05420 and UM146_05415 and UM146_05410 and UM146_05405 and UM146_05400 and UM146_05395 and UM146_05390 and UM146_05385 and UM146_05380 and UM146_05375 | -
NADH dehydrogenase (demethylmenaquinone-8 & 0 protons) | 2-Demethylmenaquinone 8 + H+ + Nicotinamide adenine dinucleotide - reduced => 2-Demethylmenaquinol 8 + Nicotinamide adenine dinucleotide | cytosol | - | UM146_11780 | -

Subsystem: Oxidative Phosphorylation